MNXR186892: reaction in the MetaNetX namespace

Reaction: N-acetyldemethylphosphinothricinyl-L-alanyl-L-leucyl-[PhsC non-ribosomal peptide synthase] + H2O = N-acetyldemethylphosphinothricyl-L-alanyl-L-leucine + ACP
Not balanced or not checked.

The same reaction in each source database:
- ModelSEED rxn46470: H2O + AcDMPT-L-Alanyl-L-Leucyl-PhsC = H+ + ACP + N-acetyldemethylphosphinothricyl-L-alanyl-L-leucine
